Hopanoid biosynthesis in Rhodopseudomonas palustris (strain ATCC BAA-98 / CGA009)

Class: Secondary metabolite biosynthesis

Member: Hydroxysqualene synthase, gene hpnC (RPA3743), UniProt Q6N3F1, EC 4.2.3.156
  presqualene diphosphate + H2O = hydroxysqualene + diphosphate [RHEA:47984] PMID:26258173
  Evidence for the pathway: experimental (PMID:26258173)
Member: Presqualene diphosphate synthase, gene hpnD (RPA3742), UniProt Q6N3F2, EC 2.5.1.103
  2 (2E,6E)-farnesyl diphosphate = presqualene diphosphate + diphosphate [RHEA:22672] PMID:26258173
  Function: Involved in the biosynthesis of the hopanoid precursor squalene (SQ) from farnesyl diphosphate (FPP). Catalyzes the first step, the formation of presqualene diphosphate (PSPP) from two molecules of FPP.
  Evidence for the pathway: experimental (PMID:26258173)
Member: Hydroxysqualene dehydroxylase, gene hpnE (RPA3741), UniProt Q6N3F3, EC 1.17.8.1
  squalene + FAD + H2O + H(+) = hydroxysqualene + FADH2 [RHEA:49088] PMID:26258173
  Function: Involved in the biosynthesis of the hopanoid precursor squalene (SQ) from farnesyl diphosphate (FPP). Catalyzes the third (last) step, the reduction of hydroxysqualene (HSQ) to SQ.
  Evidence for the pathway: experimental (PMID:26258173)
